L-tryptophan biosynthesis in Methylobacterium sp. (strain 4-46)

Class: Amino-acid biosynthesis

Sub-pathway: L-tryptophan from chorismate
Step 2 of 5: Anthranilate phosphoribosyltransferase, gene trpD (M446_5395), UniProt B0U7Z5, EC 2.4.2.18
  N-(5-phospho-beta-D-ribosyl)anthranilate + diphosphate = 5-phospho-alpha-D-ribose 1-diphosphate + anthranilate [RHEA:11768]
  Cofactors: Mg(2+)
  Function: Catalyzes the transfer of the phosphoribosyl group of 5-phosphorylribose-1-pyrophosphate (PRPP) to anthranilate to yield N-(5'-phosphoribosyl)-anthranilate (PRA).
  Evidence for the pathway: by sequence model
Step 5 of 5: Tryptophan synthase alpha chain, gene trpA (M446_0477), UniProt B0UKV2, EC 4.2.1.20
  (1S,2R)-1-C-(indol-3-yl)glycerol 3-phosphate + L-serine = D-glyceraldehyde 3-phosphate + L-tryptophan + H2O [RHEA:10532]
  Evidence for the pathway: by sequence model
Step 5 of 5: Tryptophan synthase beta chain, gene trpB (M446_2507), UniProt B0UIA8, EC 4.2.1.20
  (1S,2R)-1-C-(indol-3-yl)glycerol 3-phosphate + L-serine = D-glyceraldehyde 3-phosphate + L-tryptophan + H2O [RHEA:10532]
  Cofactors: pyridoxal 5'-phosphate
  Function: The beta subunit is responsible for the synthesis of L-tryptophan from indole and L-serine.
  Evidence for the pathway: by sequence model
